L-methionine biosynthesis via de novo pathway in Histophilus somni (strain 129Pt) (Haemophilus somnus)

Class: Amino-acid biosynthesis

Sub-pathway: L-methionine from L-homocysteine (MetE route)
Step 1 of 1: 5-methyltetrahydropteroyltriglutamate--homocysteine methyltransferase, gene metE (HS_0824), UniProt Q0I3P2, EC 2.1.1.14
  5-methyltetrahydropteroyltri-L-glutamate + L-homocysteine = tetrahydropteroyltri-L-glutamate + L-methionine [RHEA:21196]
  Cofactors: Zn(2+)
  Function: Catalyzes the transfer of a methyl group from 5-methyltetrahydrofolate to homocysteine resulting in methionine formation.
  Evidence for the pathway: by sequence model
